4,6-pyr-alpha-D-Gal-(1->4)-beta-D-GlcA-(1->3)-2-O-Ac-alpha-D-Gal-(1->3)-alpha-L-Fuc-(1->4)-3-O-Ac-alpha-L-Fuc-(1->3)-alpha-D-Glc-PP-Und (cpd47491) in ModelSEED biochemistry

formula C98H152O40P2, charge -4, mass 2032.202; SMILES CC(=O)O[C@H]1[C@@H](O[C@H]2[C@H](O)[C@H](O[C@H]3[C@@H](OC(C)=O)[C@H](O)[C@H](O[C@@H]4[C@@H](O)[C@@H](OP(=O)([O-])OP(=O)([O-])OC/C=C(/C)CC/C=C(/C)CC/C=C(/C)CC/C=C(/C)CC/C=C(/C)CC/C=C(/C)CC/C=C(/C)CC/C=C(/C)CC/C=C(\C)CC/C=C(\C)CCC=C(C)C)O[C@H](CO)[C@H]4O)O[C@H]3C)O[C@@H](C)[C@H]2O)O[C@H](CO)[C@H](O)[C@@H]1O[C@@H]1O[C@H](C(=O)[O-])[C@@H](O[C@H]2O[C@@H]3CO[C@@](C)(C(=O)[O-])O[C@@H]3[C@H](O)[C@H]2O)[C@H](O)[C@H]1O; InChIKey WONFKFGBEIVPDD-UFERHGGBSA-J

Synonyms: 4,6-pyruvoyl-alpha-D-galactosyl-(1->4)-beta-D-glucoronosyl-(1->3)-2-O-acetyl-alpha-D-galactosyl-(1->3)-alpha-L-fucosyl-(1->4)-3-O-acetyl-alpha-L-fucosyl-(1->3)-alpha-D-glucosyldiphospho-ditrans,octacis-undecaprenol

MetaCyc CPD-24196

Formed in:
- Phosphoenolpyruvate + alpha-D-Gal-(1->4)-beta-D-GlcA-(1->3)-2-O-Ac-alpha-D-Gal-(1->3)-alpha-L-Fuc-(1->4)-3-O-Ac-alpha-L-Fuc-(1->3)-alpha-D-Glc-PP-Und => Phosphate + 4,6-pyr-alpha-D-Gal-(1->4)-beta-D-GlcA-(1->3)-2-O-Ac-alpha-D-Gal-(1->3)-alpha-L-Fuc-(1->4)-3-O-Ac-alpha-L-Fuc-(1->3)-alpha-D-Glc-PP-Und (rxn57025)
- H+ [outside] + 4,6-pyr-alpha-D-Gal-(1->4)-beta-D-GlcA-(1->3)-2-O-Ac-alpha-D-Gal-(1->3)-alpha-L-Fuc-(1->4)-3-O-Ac-alpha-L-Fuc-(1->3)-alpha-D-Glc-PP-Und [inside] <=> H+ [inside] + 4,6-pyr-alpha-D-Gal-(1->4)-beta-D-GlcA-(1->3)-2-O-Ac-alpha-D-Gal-(1->3)-alpha-L-Fuc-(1->4)-3-O-Ac-alpha-L-Fuc-(1->3)-alpha-D-Glc-PP-Und [outside] (rxn59337)
Consumed in:
- core oligosaccharide-lipid A (E. coli K-12 core type) (no GlcNAc) + 4,6-pyr-alpha-D-Gal-(1->4)-beta-D-GlcA-(1->3)-2-O-Ac-alpha-D-Gal-(1->3)-alpha-L-Fuc-(1->4)-3-O-Ac-alpha-L-Fuc-(1->3)-alpha-D-Glc-PP-Und => H+ + Bactoprenyl diphosphate + MLPS (rxn57061)
- 2 4,6-pyr-alpha-D-Gal-(1->4)-beta-D-GlcA-(1->3)-2-O-Ac-alpha-D-Gal-(1->3)-alpha-L-Fuc-(1->4)-3-O-Ac-alpha-L-Fuc-(1->3)-alpha-D-Glc-PP-Und <=> H+ + Bactoprenyl diphosphate + colanic acid (E. coli K-12) attached to lipid anchor (rxn59978)